Organism: Homo sapiens
Source: TRRUST v2
Content: regulatory links found by sentence-based text mining and checked by hand

Activated targets (1):
- TOMM70 (translocase of outer mitochondrial membrane 70): PMID 17167546

Targets, direction not stated (4):
- OXTR (oxytocin receptor): PMID 10218980
- ZNF205 (zinc finger protein 205): PMID 22306510
- ERBB2 (erb-b2 receptor tyrosine kinase 2): PMID 7914192
- RPS3A (ribosomal protein S3A): PMID 12463423

Transcription factor: GABPA (GA binding protein transcription factor subunit alpha)
